Left side:
- L-galactono-1,4-lactone: CHEBI:17464; formula C6H10O6, charge 0; SMILES O=C1O[C@H]([C@@H](O)CO)[C@@H](O)[C@@H]1O
- 2 x Fe(III)-[cytochrome c]: GENERIC:14399; reactive part Fe(3+) (CHEBI:29034)
Right side:
- L-ascorbate: CHEBI:38290; formula C6H7O6, charge -1; SMILES O=C1O[C@H]([C@@H](O)CO)C([O-])=C1O
- 2 x Fe(II)-[cytochrome c]: GENERIC:10350; reactive part Fe(2+) (CHEBI:29033)
- 3 x H(+) [hydron]: CHEBI:15378; formula H, charge 1; SMILES [H+]
Reaction SMILES (left to right): [H][C@]1([C@@H](O)CO)OC(=O)[C@@H](O)[C@@H]1O.[Fe+3].[Fe+3]>>[H][C@]1([C@@H](O)CO)OC(=O)C(O)=C1[O-].[Fe+2].[Fe+2].[H+].[H+].[H+]
Status: approved, chemically balanced.

Literature: PMID:13126087, PMID:9374475, PMID:13126085, PMID:7775377

These participants make up RHEA:14757: L-galactono-1,4-lactone + 2 Fe(III)-[cytochrome c] = L-ascorbate + 2 Fe(II)-[cytochrome c] + 3 H(+)
Cross-references: MetaCyc GALACTONOLACTONE-DEHYDROGENASE-RXN; KEGG R07679
